ACE2: pathway-derived functional interactions
Reactome functional interaction network. Organism: Homo sapiens.

ACE2 acts on [catalysis] AGT.
ACE2 is acted on by [activation] HAVCR1, NRP1.
ACE2 is acted on by [catalysis] FURIN.
ACE2 is functionally linked, without direction, to [catalysis, inhibition] CTSL, TMPRSS2.
ACE2 is functionally linked, without direction, to [same complex, shared input] AGRN, GPC1, GPC2, GPC3, GPC4, GPC5, GPC6, HSPG2, SDC1, SDC2, SDC3, SDC4.